Pathway: 3-deoxy-D-manno-octulosonate biosynthesis
Organism: Brucella melitensis biotype 1 (strain ATCC 23456 / CCUG 17765 / NCTC 10094 / 16M)

Class: Carbohydrate biosynthesis

Sub-pathway: 3-deoxy-D-manno-octulosonate from D-ribulose 5-phosphate
Step 2 of 3: 2-dehydro-3-deoxyphosphooctonate aldolase, gene kdsA (BMEI0850), UniProt Q8YHF1, EC 2.5.1.55
  D-arabinose 5-phosphate + phosphoenolpyruvate + H2O = 3-deoxy-alpha-D-manno-2-octulosonate-8-phosphate + phosphate [RHEA:14053]
  Location: Cytoplasm
  Evidence for the pathway: by sequence model
